Organism: Homo sapiens
Source: CORUM
Cell line: HeLa cells
Purification: anti bait coimmunoprecipitation
Reference: PMID 11894096

Subunits (4):
- SH3KBP1 (SH3 domain containing kinase binding protein 1): SH3 domain-containing kinase-binding protein 1
- SH3GL3 (SH3 domain containing GRB2 like 3, endophilin A3): Endophilin-A3
- MET (MET proto-oncogene, receptor tyrosine kinase): Hepatocyte growth factor receptor
- CBL (Cbl proto-oncogene): E3 ubiquitin-protein ligase CBL

Complex: MET-CIN85-SH3GL3-CBL complex, HGF stimulated
The authors propose the following model: upon ligand activation, HGF receptor becomes tyrosine phosphorylated, binds and phosphorylates Cbl, which in turn targets the receptor to clathrin-coated pits by recruiting the CIN85–endophilin complex.
Functions: endocytosis; vesicle budding from membrane; cell surface receptor protein tyrosine kinase signaling pathway; vesicle organization
